# IgA nephropathy
KEGG disease H01581
Also called: Berger disease
Category: Immune system disease; Urinary system disease

Primary IgA nephropathy is an immune-complex-mediated glomerulonephritis defined immunohistologically by the presence of glomerular IgA deposits accompanied by a variety of histopathologic lesions. It is known to be the most prevalent primary chronic glomerular disease worldwide. Because of the critical interaction between an intrinsic antigen (galactose-deficient IgA1) and circulating anti-glycan antibodies, IgA nephropathy can be considered an autoimmune disease. Since the features of IgA nephropathy identified by light microscopy are nonspecific, immunofluorescence or immunoperoxidase studies demonstrating a predominant deposition of IgA are essential to establish a definitive diagnosis of IgA nephropathy. Genetic factors undoubtedly influence the pathogenesis of IgA nephropathy. Genomewide association studies have identified common susceptibility loci in the absence of a priori mechanistic hypotheses.

## Drugs
* Sparsentan
* Atrasentan hydrochloride
* Sibeprenlimab

## Classification
* Human diseases in ICD-11 classification > 21 Symptoms, signs or clinical findings, not elsewhere classified > Symptoms, signs or clinical findings of the genitourinary system > Clinical findings in specimens from the urinary system > MF8Y  Other specified clinical findings in specimens from the urinary system

## Cross-references
* ICD-11: MF8Y
* MeSH: D005922

## References
* Donadio JV and Grande JP. IgA nephropathy. N Engl J Med 347:738-48 (2002) doi:10.1056/NEJMra020109
* Wyatt RJ and Julian BA. IgA nephropathy. N Engl J Med 368:2402-14 (2013) doi:10.1056/NEJMra1206793
